MED29 (Homo sapiens): relations recorded in Comparative Toxicogenomics Database
Pathway Commons computed the links between genes from records about chemicals. Many just mean that two genes share a chemical or a treatment in the cited papers.

MED29 is affected by 2-palmitoylglycerol [PMID 37199045]; CGP 52608 [PMID 28238834]; N(alpha)-methyl-L-tryptophan [PMID 31054353]; Vincristine [PMID 23649840]; Zinc deficiency [PMID 18593933]; acrolein [PMID 32699268]; aflatoxin B1 [PMID 27153756]; alpha phellandrene [PMID 25075043]; alpha-pinene [PMID 32699268]; aristolochic acid A [PMID 33212167]; atrazine [PMID 22378314]; benzo[a]pyrene [PMID 27901495]; diallyl trisulfide [PMID 34995734]; ozone [PMID 32699268]; paracetamol [PMID 22230336]; tunicamycin [PMID 29453283]; volatile organic compound [PMID 32699268].
MED29 is in a complex with RORA.